Organism: Staphylococcus aureus (strain N315)

Sub-pathway: protein N(6)-(lipoyl)lysine from octanoyl-[acyl-carrier-protein]
Member: Lipoyl synthase, gene lipA (SA0785), UniProt P65286, EC 2.8.1.8
  [[Fe-S] cluster scaffold protein carrying a second [4Fe-4S](2+) cluster] + N(6)-octanoyl-L-lysyl-[protein] + 2 oxidized [2Fe-2S]-[ferredoxin] + 2 S-adenosyl-L-methionine + 4 H(+) = [[Fe-S] cluster scaffold protein] + N(6)-[(R)-dihydrolipoyl]-L-lysyl-[protein] + 4 Fe(3+) + 2 hydrogen sulfide + 2 5'-deoxyadenosine + 2 L-methionine + 2 reduced [2Fe-2S]-[ferredoxin] [RHEA:16585]
  Cofactors: [4Fe-4S] cluster
  Location: Cytoplasm
  Function: Catalyzes the radical-mediated insertion of two sulfur atoms into the C-6 and C-8 positions of the octanoyl moiety bound to the lipoyl domains of lipoate-dependent enzymes, thereby converting the octanoylated domains into lipoylated derivatives.
  Evidence for the pathway: by sequence model

Pathway: protein lipoylation via endogenous pathway (protein modification) in Staphylococcus aureus (strain N315).
